Organism: Homo sapiens
EC: 7.1.1.2
Location: Mitochondrion inner membrane
General function: Involved in oxidoreductase activity
Specific function: Core subunit of the mitochondrial membrane respiratory chain NADH dehydrogenase (Complex I) that is believed to belong to the minimal assembly required for catalysis. Complex I functions in the transfer of electrons from NADH to the respiratory chain. The immediate electron acceptor for the enzyme is believed to be ubiquinone (By similarity).
Domains: Complex1_24kDa (PF01257)

## Reactions
NADH+acceptor = NAD+reduced acceptor (experimental data)

## Associated metabolites
NAD; NADH; Sulfide; Fe2+; FAD; QH2; Ubiquinone-1; Ubiquinone-2; Coenzyme Q10; QH(2)

## Pathways
Alzheimer disease (map05010); Huntington disease (map05016); Oxidative phosphorylation (map00190); Parkinson disease (map05012)

## Gene Ontology
Biological process: cardiac muscle tissue development; mitochondrial electron transport, NADH to ubiquinone; nervous system development; small molecule metabolic process
Cellular component: mitochondrial respiratory chain complex I
Function: binding; nad or nadh binding; nucleotide binding; oxidoreductase activity; catalytic activity
Molecular function: metal ion binding; NADH dehydrogenase (ubiquinone) activity; 2 iron, 2 sulfur cluster binding; electron carrier activity
Process: metabolic process; oxidation reduction

## References
PMID 15489334, PMID 12611891, PMID 2500970

Protein: NADH dehydrogenase [ubiquinone] flavoprotein 2, mitochondrial (gene NDUFV2, UniProt P19404, HMDBP00142, locus 18p11.22); also called NADH-ubiquinone oxidoreductase 24 kDa subunit